A KEGG ortholog group

Pathways:
Oocyte meiosis (map04114)
Progesterone-mediated oocyte maturation (map04914)

Diseases:
Colorectal cancer (H00020)

Functional classification:
KEGG Orthology (KO) > Brite Hierarchies > Protein families: metabolism > Protein kinases
KEGG Orthology (KO) > Brite Hierarchies > Protein families: metabolism > Protein phosphatases and associated proteins
KEGG Orthology (KO) > Brite Hierarchies > Protein families: genetic information processing > Chromosome and associated proteins
Enzymes > 2. Transferases > 2.7  Transferring phosphorus-containing groups > 2.7.11  Protein-serine/threonine kinases > 2.7.11.1  non-specific serine/threonine protein kinase
Protein kinases > Serine/threonine kinases: AGC group > AUR family [OT]
Protein phosphatases and associated proteins > Protein serine/threonine phosphatases > Phosphoprotein phosphatases (PPPs) > Protein phosphatase-1 > PP1-interacting proteins (PIPs)
Chromosome and associated proteins > Eukaryotic type > Centrosome formation proteins > Kinases and associated factors
Chromosome and associated proteins > Eukaryotic type > Centrosome formation proteins > Spindle formation proteins
Chromosome and associated proteins > Eukaryotic type > Sister chromatid separation proteins > Aurora kinases

The ortholog described above: aurora kinase A
KEGG ortholog K11481
Symbol: AURKA
EC: 2.7.11.1

Genes in model organisms:
Homo sapiens (human): AURKA
Mus musculus (house mouse): Aurka
Drosophila melanogaster (fruit fly): aurA
Caenorhabditis elegans (nematode): air-1
Rattus norvegicus (rat): Aurka
Danio rerio (zebrafish): aurka

References:
Barr AR and Gergely F. Aurora-A: the maker and breaker of spindle poles. J Cell Sci 120:2987-96 (2007) doi:10.1242/jcs.013136
Lukasiewicz KB and Lingle WL. Aurora A, centrosome structure, and the centrosome cycle. Environ Mol Mutagen 50:602-19 (2009) doi:10.1002/em.20533
